Pathogen-derived molecules enabling VP22 to evade the DNA-sensing pathway in cells
Alphaherpesvirus Major Tegument Protein VP22: Its Precise Function in the Viral Life Cycle. Liping Wu, et al. Front Microbiol. 2020;11:1908. PMC7427429, FIGURE 3

Schematic diagram of pathogen-derived molecules enabling VP22 to evade the DNA-sensing pathway in cells. (1) cGAS is activated after it binds to dsDNA and uses ATP and GTP to generate cGAMP through enzymatic activity. cGAS is responsible for activation of the binding protein STING. Phosphorylated STING begins to recruit TBK1 to activate IRF3, and phosphorylated IRF3 enters the nucleus to activate the interferon-stimulated response element (ISRE), thereby producing type I interferon to fight pathogens. HSV-1 VP22 binds to and inhibits the enzymatic activity of cGAS, thereby enabling evasion of the host’s innate immune response. (2) AIM2 is a pattern recognition receptor that can recognize dsDNA in the cytoplasm and bind to the linker protein ASC and pro-caspase-1 to form the AIM2 inflammasome (AIM2-ASC-Pro-caspase-1), which activates caspase-1; activated caspase-1 can cleave pro-IL-1β and pro-IL-18, which leads to the maturation and secretion of the inflammatory factors IL-1β and IL-18. HSV-1 VP22 can interact with AIM2 and prevent its oligomerization, thereby inhibiting the activation of AIM2-dependent inflammatory bodies.

Possible Homo sapiens genes, matched automatically to the figure's text: AIM2, CGAS, IL1B, IRF3, TBK1
